Pathway figure: Alternative splicing of the human rhomboid family-1 gene RHBDF1 inhibits epidermal growth factor receptor activation
Paper: Alternative splicing of the human rhomboid family-1 gene RHBDF1 inhibits epidermal growth factor receptor activation. Renpeng Ji, et al. J Biol Chem. 2022 Jun;298(6):102033. PMC9190019, F6
Possible Homo sapiens genes, matched automatically to the figure's text: RHBDF1, RBM4, TGFA, CTNNB1, EGFR, CDH1

Caption: Schematic representation of RHX6-mediated inhibition of the activation of EGFR signaling pathway. RHX6 interference with RHBDF1 binding to TACE and clathrin leads to diminished mature TACE. Clathrin bound to RHX6 is unable to recruit HSC70, thus unable to carry out pro-TGFα transportation to the cell surface, failing to activate EGFR signaling pathway. TACE, TNFα converting enzyme.
